alkyl pyrones, resorcylic acids, and resorcinols biosynthetic gene cluster (FunBGCs FBGC00505)

Organism: Sordaria macrospora k-hell
Core enzymes: T3PKS

Genes, in cluster order
- SmPKS (SMAC_03437; XP_003353120.1; 447 aa, +): type III polyketide synthase SmPKS

References: PMID 29859598, doi:10.1016/j.enzmictec.2018.04.006